Pathway: L-threonine biosynthesis
Organism: Yersinia pestis

Class: Amino-acid biosynthesis

Sub-pathway: L-threonine from L-aspartate
Step 4 of 5: Homoserine kinase, gene thrB (YPO0460), UniProt Q8ZIN5, EC 2.7.1.39
  L-homoserine + ATP = O-phospho-L-homoserine + ADP + H(+) [RHEA:13985]
  Location: Cytoplasm
  Function: Catalyzes the ATP-dependent phosphorylation of L-homoserine to L-homoserine phosphate.
  Evidence for the pathway: by sequence model
